Regulon: Glycine regulon
Organism: Caulobacter crescentus CB15
Source: RegPrecise 3
Regulator type: RNA regulatory element
Size: 5 genes in 2 operons
Method: comparative genomics reconstruction; positions are relative to the first gene's start codon
Biological process: Glycine metabolism
Effector: Glycine
Regulator family: RF00504
Regulog: Glycine - Caulobacterales

Regulated operons:
- omp. Element: AAGGCCTCTCGCGGG... at -462 (score 52.2); GACGTTGAACGCTGG... at -377 (score 53.2). Genes: omp (CC3436): TonB-dependent receptor.
- gcvT-gcvH-gcvP1-gcvP2. Element: CTCGACCCTCGCGGG... at -260 (score 62.8); ACGCTGGAAAGCAGT... at -165 (score 30.6). Genes: gcvT (CC3355): Aminomethyltransferase (glycine cleavage system T protein) (EC 2.1.2.10); gcvH (CC3354): Glycine cleavage system H protein; gcvP1 (CC3353): Glycine dehydrogenase [decarboxylating] (glycine cleavage system P1 protein) (EC 1.4.4.2); gcvP2 (CC3352): Glycine dehydrogenase [decarboxylating] (glycine cleavage system P2 protein) (EC 1.4.4.2).
